EC 1.14.15.6: cholesterol monooxygenase (side-chain-cleaving) (BRENDA) (part 3 of 3)
Names used in Homo sapiens: CYP11A1 [Pikuleva 2006, Teplyuk 2009, Schiffler 2011]; cholesterol side-chain cleavage cytochrome P450 enzyme [Hsu 2006]; P450 cholesterol side-chain cleavage enzyme [Hsu 2006]; P450scc [Hsu 2006, Kim 2008, Teplyuk 2009]; cholesterol side chain cleavage enzyme [Kim 2008, Schiffler 2011]; cytochrome P450scc [Kim 2008, Slominski 2010]; cholesterol side-cleaving enzyme [Teplyuk 2009]; CYP 11A1 [Davydov 2015]

Protein in Mus musculus: studied in [Teplyuk 2009]; gene p450scc [Warita 2010]
Activators (+) in Mus musculus: Runx2 (activation of CYP11A1 by the osteogenic transcription factor Runx2 may contribute to attenuation of osteoblast growth. Runx2 binds to the CYP11A1 gene promoter, CYP11A1 is a direct target of Runx2. Runx2 is rate limiting for CYP11A1 gene expression during differentation along the osteoblastic lineage) [Teplyuk 2009]
Function in Mus musculus: metabolism (CYP11A1 is a Runx2-responsive gene and may represent an integral component of a biological program that is controlled by Runx2 to regulate enzymes mediating sterol/steroid metabolism) [Teplyuk 2009]; physiological function (CYP11A1 suppresses osteoblast proliferation, specific CYP11A1 knockdown with short hairpin RNA increases cell proliferation) [Teplyuk 2009]
Expression in Mus musculus: up-regulated (CYP11A1 mRNA expression is dramatically induced within 2 h after introduction of Runx2 protein into Runx2-null cells. CYP11A1 gene expression is induced during osteoblastic differentiation) [Teplyuk 2009]; down-regulated (P450scc expression is reduced in Leydig cells treated with synthetic hormone diethylstilbestrol and natural hormone 17beta-estradiol. Diethylstilbestrol causes histone deacetylation in the P450scc promoter region, while 17beta-estradiol does not) [Warita 2010]; up-regulated (induction of P450scc mRNA expression by 8-Br-cAMP) [Warita 2010]
Localisation in Mus musculus: cytoplasm (both full length and truncated isoforms are predominantely localized in the cytoplasm) [Teplyuk 2009]; mitochondrion (truncated form is nonmitochondrial) [Teplyuk 2009]; nucleus (truncated form) [Teplyuk 2009]; mitochondrial inner membrane [Warita 2010]
Source tissue in Mus musculus: calvarium (low level) [Teplyuk 2009]; very low level of endogenous CYP11A1 in MC3T3 cells and Runx2-null osteoprogenitor cells [Teplyuk 2009]; osteoblast (expresses an approximately 32-kDa truncated isoform of CYP11A1, expression of an approximately 32-kDa truncated isoform of CYP11A1) [Teplyuk 2009]; ovary (high levels in mature tissue) [Teplyuk 2009]; prostate (expresses the full length 55-kDa isoform of CYP11A1) [Teplyuk 2009]; testis (high level, expresses the full length 55-kDa isoform of CYP11A1) [Teplyuk 2009]; tibia (low level) [Teplyuk 2009]; Leydig cell [Warita 2010]; testis [Warita 2010]; TTE1 cell [Warita 2010]
Molecular weight in Mus musculus: 32000 Da (truncated form, Western blot analysis) [Teplyuk 2009]; 55000 Da (full-length form, Western blot analysis) [Teplyuk 2009]
Cloning in Mus musculus: both full-length and an N-terminally truncated form amplified and inserted into TOPO TA PCR cloning vector and subsequently subcloned into the EcoRI restriction site of pCMV-tag2B vector to obtain CYP11A1 proteins with an N-terminal Flag tag or into pEGFP-C2 vector to yield an N-terminal GFP tag [Teplyuk 2009]; gene p450scc, semi-/quantitative RT-PCR expression analysis, overview [Warita 2010]
Names used in Mus musculus: cholesterol side-cleaving enzyme [Teplyuk 2009]; CYP11A1 [Teplyuk 2009, Warita 2010]; P450scc [Teplyuk 2009, Warita 2010]; cholesterol side-chain cleavage enzyme [Warita 2010]; cytochrome P450-mediated cholesterol side-chain cleavage enzyme [Warita 2010]

Protein in Rattus norvegicus: studied in [Patte-Mensah 2003, Pagotto 2011]; Cyp11a1 (P14137) [Wang 2017, Cook 2014]
Natural substrates and products in Rattus norvegicus: involved in control of pain mechanisms [Patte-Mensah 2003]; (20R,22R)-20,22-dihydroxy-cholesterol + 2 reduced adrenodoxin + O2 -> pregnenolone + 4-methylpentanal + 2 oxidized adrenodoxin + 2 H2O [Pagotto 2011]; (22R)-22-hydroxycholesterol + 2 reduced adrenodoxin + O2 -> (20R,22R)-20,22-dihydroxycholesterol + 2 oxidized adrenodoxin + H2O [Pagotto 2011]; cholesterol + 2 reduced adrenodoxin + O2 -> (22R)-22-hydroxycholesterol + 2 oxidized adrenodoxin + H2O [Pagotto 2011]; cholesterol + 6 reduced adrenodoxin + 3 O2 -> pregnenolone + 4-methylpentanal + 6 oxidized adrenodoxin + 4 H2O (overall reaction) [Pagotto 2011]
Substrates and products in Rattus norvegicus: cholesterol + reduced adrenodoxin + O2 -> pregnenolone + 4-methylpentanal + oxidized adrenodoxin + H2O [Patte-Mensah 2003]
Cofactors in Rattus norvegicus: adrenodoxin [Pagotto 2011]; cytochrome P450 [Pagotto 2011]
Inhibitors (-) in Rattus norvegicus: aminogluthetimide [Patte-Mensah 2003]
Expression in Rattus norvegicus: up-regulated (tonifying kidney herb heshouwuyin can increase the protein expression of steroidogenic acute regulatory protein and cytochrome P450 cholesterol side chain cleaving enzyme in Leydig cells) [Wang 2017]
Localisation in Rattus norvegicus: mitochondrial inner membrane [Pagotto 2011]
Source tissue in Rattus norvegicus: nervous system (dorsal root ganglion, spinal cord, dorsal horn, nociceptive supraspinal nuclei and somatosensory cortex) [Patte-Mensah 2003]; kidney (renal cortex and medulla, distal convoluted tubule, and thick ascending limb of Henle's loop. The enzyme expression is higher in medulla than in cortex) [Pagotto 2011]; Immunohistochemical localization analysis [Pagotto 2011]; renal cortex [Pagotto 2011]; renal medulla [Pagotto 2011]; Leydig cell [Wang 2017]; olfactory bulb [Cook 2014]
Cloning in Rattus norvegicus: expression in the ventral tegmental area or nucleus accumbens of rat [Cook 2014]
Purification in Rattus norvegicus: native enzyme partially by purification of mitochondrial inner membranes [Pagotto 2011]
Application in Rattus norvegicus: medicine (P450scc overexpression in the ventral tegmental area significantly reduces ethanol self-administration of alcohol preferring rats trained to self-administer ethanol, by 20% over the 3 week test period. P450scc overexpression in the nucleus accumbens, does not alter ethanol self-administration. P450scc overexpression produces a 36% increase in (3alpha,5alpha)-3-hydroxypregnan-20-one-positive cells in the ventral tegmental area, but does not increase (3alpha,5alpha)-3-hydroxypregnan-20-one immunoreactivity in nucleus accumbens) [Cook 2014]
Names used in Rattus norvegicus: CYP11A1 [Pagotto 2011]; cytochrome P450 side chain cleavage enzyme [Pagotto 2011]; P450 cholesterol side chain cleaving enzyme [Wang 2017]; P450scc [Wang 2017]

Protein in Anguilla japonica: CYP11A1 (Q4KYY5) (Japanese eel, gene CYP11A1) [Ijiri 2006, Kazeto 2006]
Substrates and products in Anguilla japonica: 25-hydroxycholesterol + O2 + reduced ferredoxin -> pregnenolone + H2O + ferredoxin + 4-hydroxy-4-methylpentanal [Kazeto 2006]
Cofactors in Anguilla japonica: Ferredoxin [Kazeto 2006]
Metals and ions in Anguilla japonica: Fe2+ (heme iron) [Kazeto 2006]
Activators (+) in Anguilla japonica: enzyme induction by gonadotropic stimuli, e.g. artificially by a salmon piuitary homogenate, in ovary [Kazeto 2006]
Source tissue in Anguilla japonica: ovary (changes in localization in ovary during gonadal development, localization in the outer layer of the ovarian follicle and the thecal cell layer, the ovarian wall, and in ovigerous lamella epithelium, in late vitellogenic and migratory nucleus stages the enzyme is also localized in the granulosa cell layer, situ hybridization, overview) [Ijiri 2006]; testis (changes in localization in testis during gonadal development, localization in immature and type A spermatogonia, and after some days of development in all type B cells, and in Lydig cells and spermatocysts, in situ hybridization, overview) [Ijiri 2006]; kidney (head kidney) [Kazeto 2006]; tissue-specific expression pattern, overview [Kazeto 2006]; ovary (enzyme expression increases throughout the ovarian development) [Kazeto 2006]
Subunits in Anguilla japonica: x * 59000, recombinant His-tagged enzyme, SDS-PAGE [Ijiri 2006]
Molecular weight in Anguilla japonica: 59000 Da (x * 59000, recombinant His-tagged enzyme, SDS-PAGE) [Ijiri 2006]
Cloning in Anguilla japonica: gene CYP11A1, expression as His-tagged protein in Escherichia coli [Ijiri 2006]; gene CYP11A1, DNA and amino acid sequence determination and analysis, expression pattern analysis, functional expression in COS-7 cells [Kazeto 2006]
Purification in Anguilla japonica: recombinant His-tagged CYP11A1 protein from Escherichia coli by nickel affinity chromatography [Ijiri 2006, Kazeto 2006]
Names used in Anguilla japonica: cholesterol side-chain cleavage cytochrome P450 [Ijiri 2006, Kazeto 2006]; cytochrome P450 cholesterol side-chain cleavage [Ijiri 2006]; P450scc [Ijiri 2006, Kazeto 2006]; CYP11A1 [Kazeto 2006]

Protein in Salmo salar: waterborne nonylphenol-treated juvenile Atlantic salmon [Arukwe 2005]; studied in [Arukwe 2008]
Natural substrates and products in Salmo salar: the enzyme is a key enzyme in brain steroidogenesis [Arukwe 2005]
Substrates and products in Salmo salar: cholesterol + reduced adrenodoxin + O2 -> pregnenolone + 4-methylpentanal + oxidized adrenodoxin + H2O [Arukwe 2008]
Activators (+) in Salmo salar: 4-nonylphenol induces enzyme expression by 150%, overview [Arukwe 2005]
Function in Salmo salar: metabolism (conversion of cholesterol to pregnenolone by P450scc represents the initiation of steroidogenesis) [Arukwe 2008]
Expression in Salmo salar: up-regulated (relationship between cortisol production and induction of transcription of steroidogenic acute regulatory (StAR) protein and P450scc. Exposure of juveniles to 1,1-dichloro-2,2-bis(p-chlorophenyl)ethylene and the synthetic estrogen 17alpha-ethynylestradiol produces transcriptional modulations of StAR and P450scc expression in interrenal tissue. In juvenile salmon exposed to 17alpha-ethynylestradiol, expression of P450scc mRNA is detectable in the trunk kidney, while StAR mRNA is not quantifiable. 17alpha-ethynylestradiol produces time- and concentration-specific effects on the expression of the StAR, P450scc, P450arom isoforms and IGF-2 genes in gonadal tissues. In liver and kidney tissues exposed to the endocrine disrupting chemical 1,1-dichloro-2,2-bis(p-chlorophenyl)ethylene, significant induction of both StAR and P450scc mRNA) [Arukwe 2008]
Localisation in Salmo salar: mitochondrial inner membrane [Arukwe 2008]
Source tissue in Salmo salar: brain (enzyme expression pattern) [Arukwe 2005]; brain [Arukwe 2008]; gonad [Arukwe 2008]; interrenal cell [Arukwe 2008]; kidney [Arukwe 2008]; liver [Arukwe 2008]; oocyte (follicular cell, oocyte membrane) [Arukwe 2008]
Cloning in Salmo salar: DNA sequence determination, quantitative enzyme expression analysis in brain prior and after treatment with 4-nonylphenol [Arukwe 2005]
Names used in Salmo salar: P450scc [Arukwe 2005, Arukwe 2008]; cytochrome P450-mediated side-chain cleavage enzyme [Arukwe 2008]

Protein in Capra aegagrus: hircus [Chiu 2008]
Natural substrates and products in Capra aegagrus: cholesterol + reduced adrenal ferredoxin + O2 -> pregnenolone + 4-methylpentanal + oxidized adrenal ferredoxin [Chiu 2008]; the enzyme is important in steroidogenesis, regulatory mechanism, overview [Chiu 2008]
Cofactors in Capra aegagrus: cytochrome P450 [Chiu 2008]; reduced adrenal ferredoxin [Chiu 2008]
Metals and ions in Capra aegagrus: Fe2+ (cytochrome P450 enzyme) [Chiu 2008]
Localisation in Capra aegagrus: mitochondrion [Chiu 2008]
Source tissue in Capra aegagrus: luteal gland [Chiu 2008]; immunohistochemic localization analysis, overview [Chiu 2008]
Subunits in Capra aegagrus: x * 52000, SDS-PAGE [Chiu 2008]
Molecular weight in Capra aegagrus: 52000 Da (x * 52000, SDS-PAGE) [Chiu 2008]
Cloning in Capra aegagrus: expression of His-tagged enzyme in Escherichia coli strain BL21(DE3) [Chiu 2008]
Purification in Capra aegagrus: recombinant His-tagged enzyme from Escherichia coli strain BL21(DE3) by nickel affinity chromatography [Chiu 2008]
Names used in Capra aegagrus: P450 cholesterol side-chain cleavage enzyme [Chiu 2008]; P450scc [Chiu 2008]

Protein in Sus scrofa: studied in [Chiu 2008]
Natural substrates and products in Sus scrofa: cholesterol + reduced adrenal ferredoxin + O2 -> pregnenolone + 4-methylpentanal + oxidized adrenal ferredoxin [Chiu 2008]; the enzyme is important in steroidogenesis, regulatory mechanism, overview [Chiu 2008]
Cofactors in Sus scrofa: cytochrome P450 [Chiu 2008]; reduced adrenal ferredoxin [Chiu 2008]
Metals and ions in Sus scrofa: Fe2+ (cytochrome P450 enzyme) [Chiu 2008]
Localisation in Sus scrofa: mitochondrion [Chiu 2008]
Source tissue in Sus scrofa: adrenal gland [Chiu 2008]; immunohistochemic localization analysis, overview [Chiu 2008]
Subunits in Sus scrofa: x * 52000, SDS-PAGE [Chiu 2008]
Molecular weight in Sus scrofa: 52000 Da (x * 52000, SDS-PAGE) [Chiu 2008]
Cloning in Sus scrofa: expression of His-tagged enzyme in Escherichia coli strain BL21(DE3) [Chiu 2008]
Purification in Sus scrofa: recombinant His-tagged enzyme from Escherichia coli strain BL21(DE3) by nickel affinity chromatography [Chiu 2008]
Names used in Sus scrofa: P450 cholesterol side-chain cleavage enzyme [Chiu 2008]; P450scc [Chiu 2008]

Protein in synthetic construct: studied in [Minenko 2008, Carrara 2008, Zhang 2014]
Substrates and products in synthetic construct: 22(R)-hydroxycholesterol + reduced adrenodoxin + O2 -> ? + oxidized adrenodoxin + H2O (mitochondria containing the AAC-mCYP11A1 hybrid have the highest cholesterol side-chain cleavage activity in the reconstituted system. Ad-mCYP11A1 hybrid demonstrates only residual enzyme activity) [Minenko 2008]; cholesterol + reduced adrenodoxin + O2 -> pregnenolone + 4-methylpentanal + oxidized adrenodoxin + H2O [Carrara 2008]
Cofactors in synthetic construct: adrenodoxin [Minenko 2008]
Metals and ions in synthetic construct: Fe2+ (heme iron) [Carrara 2008]
Localisation in synthetic construct: all of the addressing sequences, containing transmembrane domains, provide effective insertion of the hybrid proteins AAC-mCYP11A1, Bcs1p(1-83)-mCYP11A1, DLD(1-72)-mCYP11A1 and Su9(1-116)-mCYP11A1 into the mitochondrial inner membrane. preAd-mCYP11A1 hybrid molecules are translocated across the inner membrane and tightly associated with the membrane on its matrix side but not membrane inserted. The mechanism of Ad-mCYP11A1 hybrid topogenesis in Escherichia coli cells differs from that of the topogenesis of its precursor form in yeast mitochondria [Minenko 2008]
Crystal structure in synthetic construct: dispersion-corrected density functional theoretical calculations. The hydrogen bond effect of a water molecule within the active site lowers the energy barrier significantly. The adjacent hydrogen bond between the hydroxyl group of the substrate and the oxo group of compound I in the second hydroxylation affects the H-abstraction significantly and also affects the transition state by bending the alignment of the C-H-O moiety. The reactions proceed via a typical two-state reactivity mechanism [Zhang 2014]
Cloning in synthetic construct: hybrid proteins AAC-mCYP11A1, Bcs1p(183)-mCYP11A1, Su9(1-116)-mCYP11A1, preAd-mCYP11A1, DLD(1-72)-mCYP11A1 and COXIV-mCYP11A1 expressed in Saccharomyces cerevisiae strain 2805. Escherichia coli strain JM109 transformed with the plasmid pTrc99(A)/Ad-mCYP11A1 [Minenko 2008]
Application in synthetic construct: biotechnology (the development of a cholesterol biosensor based on screen-printed electrodes modified with multi-walled carbon nanotubes and with the cytochromes P450scc may ensure a high sensitivity. Role of the nanotubes in mediating electron transfer to the cytochrome P450scc is verified as further improved with respect to the case of rhodium-graphite electrodes modified by the use of gold nanoparticles) [Carrara 2008]
Names used in synthetic construct: CYP11A1 [Minenko 2008, Carrara 2008]; cytochrome P450scc [Minenko 2008, Carrara 2008]

Protein in Mytilus galloprovincialis: studied in [Martinez 2008]
Activators (+) in Mytilus galloprovincialis: P450scc induction by available nutrients and phytoplankton blooms [Martinez 2008]
Localisation in Mytilus galloprovincialis: microsome [Martinez 2008]
Source tissue in Mytilus galloprovincialis: basophil [Martinez 2008]; digestive gland (basophilic cells, exclusively) [Martinez 2008]; immunolocalization analysis in mollusc tissue using a polyclonal antibody against rat cholesterol side-chain cleavage enzyme, no activity in gonad, gills and kidney, overview [Martinez 2008]
Subunits in Mytilus galloprovincialis: x * 51400, SDS-PAGE [Martinez 2008]
Molecular weight in Mytilus galloprovincialis: 51400 Da (x * 51400, SDS-PAGE) [Martinez 2008]
Names used in Mytilus galloprovincialis: cholesterol side chain cleavage enzyme [Martinez 2008]; P450scc [Martinez 2008]

Protein in Oncorhynchus mykiss: studied in [Arukwe 2008]
Function in Oncorhynchus mykiss: physiological function (expression of StAR and P450scc transcripts is related to steroid synthesis) [Arukwe 2008]
Expression in Oncorhynchus mykiss: up-regulated (expression of StAR and P450scc transcripts in non-steroidogenic tissues) [Arukwe 2008]
Source tissue in Oncorhynchus mykiss: intestine [Arukwe 2008]; kidney (trunk) [Arukwe 2008]; pyloric cecum [Arukwe 2008]; spleen [Arukwe 2008]
Names used in Oncorhynchus mykiss: cytochrome P450-mediated side-chain cleavage enzyme [Arukwe 2008]; P450scc [Arukwe 2008]

Protein in Oryzias latipes: studied in [Nakamoto 2010]
Function in Oryzias latipes: metabolism (Cyp11a is responsible for the first step in steroidogenesis, catalyzing the conversion of cholesterol to prognenolone) [Nakamoto 2010]
Source tissue in Oryzias latipes: gonad (female and male, expression pattern of P450scc mRNA during gonadal development using in situ hybridization, overview. In male gonads, expression of P450scc occurs in the interstitial somatic cells 15 days after hatching following the formation of the seminiferous tubule precursor, and is maintained in the interstitial somatic cells throughout testicular development. In the female gonad, expression of P450scc initially occurs in interstitial somatic cells 5 days after hatching and subsequently occurs continuously in the interstitial somatic cells of the developing ovary) [Nakamoto 2010]; ovary (strong 450scc mRNA signal in the vitellogenic ovarian follicles of adult ovaries, P450scc is not detected in postvitellogenic follicles) [Nakamoto 2010]; testis (developing, in interstitial region between testicular tubules, expression pattern of medaka P450scc during testicular development, overview) [Nakamoto 2010]
Cloning in Oryzias latipes: DNA and amino acid sequence determination and analysis, expression analysis and sequence comparisons [Nakamoto 2010]
Names used in Oryzias latipes: cholesterol side chain cleavage cytochrome P450 [Nakamoto 2010]; Cyp11a [Nakamoto 2010]; P450scc [Nakamoto 2010]

Protein in Amphiprion clarkii: yellowtail clownfish, an protandrous hemaphroditic, anemone-symbiontic fish [Miura 2008]
Source tissue in Amphiprion clarkii: gonad (the gonads of all fish first differentiate into ovaries first, and the oocytes gradually develope and increase in number as the ovaries grow. Then some cysts of differentiated spermatogenic germ cells appear in the ovaries and ambisexual gonads with both ovarian and testicular tissues formed, expression of cytochrome P450 cholesterol side-chain cleavage enzyme occurs in undifferentiated gonads, during gonadal sex differentiation, and in ovarian tissue more frequently than in testicular tissue, overview) [Miura 2008]; immunohistochemic analysis of enzyme localization [Miura 2008]; ovary [Miura 2008]; testis [Miura 2008]
Names used in Amphiprion clarkii: P450 cholesterol side-chain cleavage enzyme [Miura 2008]; P450scc [Miura 2008]

Protein in Mesocricetus auratus: CYP11A1 (Q9EPT4) [Vilchis 2002]
Substrates and products in Mesocricetus auratus: 25-hydroxycholesterol + reduced adrenodoxin + O2 -> pregnenolone + oxidized adrenodoxin + H2O [Vilchis 2002]
Source tissue in Mesocricetus auratus: adrenal cortex [Vilchis 2002]; adrenal gland [Vilchis 2002]; ovary [Vilchis 2002]; testis [Vilchis 2002]

Protein in Gadus morhua: studied in [Arukwe 2008]
Function in Gadus morhua: physiological function (endocrine disrupting chemical modulation of acute steroid hormone regulation by targeting StAR and P450scc may have severe consequences for the entire reproduction process, including oocyte growth, development and overt fecundity) [Arukwe 2008]
Expression in Gadus morhua: up-regulated (14 days exposure of previtellogenic ovarian oocytes to nonylphenol produces a unique and consistent concentration-specific pattern of modulation of StAR and P450scc gene expression, increasing from 0 (control) to 1 and 10 micromol, and decreasing at 50 and 100 micromol) [Arukwe 2008]
Source tissue in Gadus morhua: oocyte [Arukwe 2008]
Names used in Gadus morhua: cytochrome P450-mediated side-chain cleavage enzyme [Arukwe 2008]; P450scc [Arukwe 2008]

Protein in Hypanus sabinus: D0EFX3 [Evans 2010]
Function in Hypanus sabinus: physiological function (the enzyme shows steroidogenic activity. The stress peptide adrenocorticotropic hormone, ACTH, elicits its effects on corticosteroidogenesis in part through regulation of StAR and P450scc mRNAs. Chronic ACTH-induced glucocorticoid synthesis in elasmobranchs is mediated by regulation of primary steroidogenic mRNAs) [Evans 2010]
Source tissue in Hypanus sabinus: interrenal gland [Evans 2010]
Cloning in Hypanus sabinus: DNA and amino acid sequence determination and analysis, sequence comparisons, phylogenetic analysis, and expression in COS-1 cells with adrenodoxin resulting in significantly more pregnenolone, co-expression with the steroidogenic acute regulatory protein and a human P450scc/adrenodoxin reductase/adrenodoxin fusion constructs. COS-1 cells transfected with a modified construct in which human P450scc is replaced by Dasyatis sabina P450scc show higher rates than cells transfected with Dasyatis sabina P450scc alone. Suncloning in Escherichia coli strain DH5alpha [Evans 2010]
Names used in Hypanus sabinus: cytochrome P450 cholesterol side chain cleavage [Evans 2010]; P450scc [Evans 2010]

Protein in Gallus gallus: studied in [Rangel 2009]
Expression in Gallus gallus: up-regulated (testosterone significantly increases P450scc in F1 granulosa cells after 3 h at 10 and 100 ng/ml) [Rangel 2009]
Source tissue in Gallus gallus: granulosa cell (pre-ovulatory follicle F1) [Rangel 2009]
Names used in Gallus gallus: P450 cholesterol side-chain cleavage enzyme [Rangel 2009]; P450scc [Rangel 2009]

Protein in Rattus norvegicus Wistar: studied in [Pagotto 2011]
Natural substrates and products in Rattus norvegicus Wistar: (20R,22R)-20,22-dihydroxy-cholesterol + 2 reduced adrenodoxin + O2 -> pregnenolone + 4-methylpentanal + 2 oxidized adrenodoxin + 2 H2O [Pagotto 2011]; (22R)-22-hydroxycholesterol + 2 reduced adrenodoxin + O2 -> (20R,22R)-20,22-dihydroxycholesterol + 2 oxidized adrenodoxin + H2O [Pagotto 2011]; cholesterol + 2 reduced adrenodoxin + O2 -> (22R)-22-hydroxycholesterol + 2 oxidized adrenodoxin + H2O [Pagotto 2011]; cholesterol + 6 reduced adrenodoxin + 3 O2 -> pregnenolone + 4-methylpentanal + 6 oxidized adrenodoxin + 4 H2O (overall reaction) [Pagotto 2011]

Protein in Heterocephalus glaber: non-breeding male [Endo 2002]
Localisation in Heterocephalus glaber: cytoplasm [Endo 2002]
Source tissue in Heterocephalus glaber: testis (enzyme not entirely distributed in each interstitial cell, strong immunohistochemical reaction in cytoplasm of spermatogonia and some Sertoli cells) [Endo 2002]

References:
[Vilchis 2002] Vilchis, F.; Chavez, B.; Larrea, F.; Timossi, C.; Montiel, F. The cDNA cloning and tissue expression of the cytochrome P450scc from Syrian hamster (Mesocricetus auratus) (2002), Gen. Comp. Endocrinol., 126, 279-286.
[Patte-Mensah 2003] Patte-Mensah, C.; Kappes, V.; Freund-Mercier, M.J.; Tsutsui, K.; Mensah-Nyagan, A.G. Cellular distribution and bioactivity of the key steroidogenic enzyme, cytochrome P450side chain cleavage, in sensory neural pathways (2003), J. Neurochem., 86, 1233-1246.
[Endo 2002] Endo, H.; Okanoya, K.; Park, T.J.; Sasaki, M.; Tanemura, K.; Kimura, J.; Hayashi, Y. Localization of the cytochrome P450 side-chain cleavage enzyme in the inactive testis of the naked mole-rat (2002), Zool. Sci., 19, 673-678.
[Pikuleva 2006] Pikuleva, I.A. Cholesterol-metabolizing cytochromes P450 (2006), Drug Metab. Dispos., 34, 513-520.
[Arukwe 2005] Arukwe, A. Modulation of brain steroidogenesis by affecting transcriptional changes of steroidogenic acute regulatory (StAR) protein and cholesterol side chain cleavage (P450scc) in juvenile atlantic salmon (Salmo salar) is a novel aspect of nonylphenol toxicity (2005), Environ. Sci. Technol., 39, 9791-9798.
[Ijiri 2006] Ijiri, S.; Takei, N.; Kazeto, Y.; Todo, T.; Adachi, S.; Yamauchi, K. Changes in localization of cytochrome P450 cholesterol side-chain cleavage (P450scc) in Japanese eel testis and ovary during gonadal development (2006), Gen. Comp. Endocrinol., 145, 75-83.
[Hsu 2006] Hsu, H.T.; Chang, Y.C.; Chiu, Y.N.; Liu, C.L.; Chang, K.J.; Guo, I.C. Leptin interferes with adrenocorticotropin/3',5'-cyclic adenosine monophosphate (cAMP) signaling, possibly through a janus kinase 2-phosphatidylinositol 3-kinase/akt-phosphodiesterase 3-cAMP pathway, to down-regulate cholesterol side-chain cleavage cytochrome P450 enzyme in human adrenocortical NCI-H295 cell line (2006), J. Clin. Endocrinol. Metab., 91, :2761-2769.
[Kazeto 2006] Kazeto, Y.; Ijiri, S.; Adachi, S.; Yamauchi, K. Cloning and characterization of a cDNA encoding cholesterol side-chain cleavage cytochrome P450 (CYP11A1): tissue-distribution and changes in the transcript abundance in ovarian tissue of Japanese eel, Anguilla japonica, during artificially induced sexual development (2006), J. Steroid Biochem. Mol. Biol., 99, 121-128.
[Miura 2008] Miura, S.; Nakamura, S.; Kobayashi, Y.; Piferrer, F.; Nakamura, M. Differentiation of ambisexual gonads and immunohistochemical localization of P450 cholesterol side-chain cleavage enzyme during gonadal sex differentiation in the protandrous anemonefish, Amphiprion clarkii (2008), Comp. Biochem. Physiol. B, 149, 29-37.
[Kim 2008] Kim, C.J.; Lin, L.; Huang, N.; Quigley, C.A.; AvRuskin, T.W.; Achermann, J.C.; Miller, W.L. Severe combined adrenal and gonadal deficiency caused by novel mutations in the cholesterol side chain cleavage enzyme, P450scc (2008), J. Clin. Endocrinol. Metab., 93, 696-702.
[Martinez 2008] Martinez, A.A.; Munoz, Y.R.; Serrano, F.S.; Garcia, P.M. Immunolocalization of cholesterol side chain cleavage enzyme (P450scc) in Mytilus galloprovincialis and its induction by nutritional levels (2008), J. Comp. Physiol. B, 178, 647-654.
[Chiu 2008] Chiu, C.H.; Wei, H.W.; Wu, L.S. Generation and utilization of P450 cholesterol side-chain cleavage enzyme and 3beta-hydroxysteroid dehydrogenase antibodies for universal detection (2008), J. Immunoassay Immunochem., 29, 152-160.
[Minenko 2008] Minenko, A.N.; Novikova, L.A.; Luzikov, V.N.; Kovaleva, I.E. Import of hybrid forms of CYP11A1 into yeast mitochondria (2008), Biochim. Biophys. Acta, 1780, 1121-1130.
[Carrara 2008] Carrara, S.; Shumyantseva, V.V.; Archakov, A.I.; Samori, B. Screen-printed electrodes based on carbon nanotubes and cytochrome P450scc for highly sensitive cholesterol biosensors (2008), Biosens. Bioelectron., 24, 148-150.
[Arukwe 2008] Arukwe, A. Steroidogenic acute regulatory (StAR) protein and cholesterol side-chain cleavage (P450scc)-regulated steroidogenesis as an organ-specific molecular and cellular target for endocrine disrupting chemicals in fish (2008), Cell Biol. Toxicol., 24, 527-540.
[Teplyuk 2009] Teplyuk, N.M.; Zhang, Y.; Lou, Y.; Hawse, J.R.; Hassan, M.Q.; Teplyuk, V.I.; Pratap, J.; Galindo, M.; Stein, J.L.; Stein, G.S.; Lian, J.B.; van Wijnen, A.J. The osteogenic transcription factor runx2 controls genes involved in sterol/steroid metabolism, including CYP11A1 in osteoblasts (2009), Mol. Endocrinol., 23, 849-861.
[Rangel 2009] Rangel, P.L.; Rodriguez, A.; Rojas, S.; Sharp, P.J.; Gutierrez, C.G. Testosterone stimulates progesterone production and STAR, P450 cholesterol side-chain cleavage and LH receptor mRNAs expression in hen (Gallus domesticus) granulosa cells (2009), Reproduction, 138, 961-969.
[Nakamoto 2010] Nakamoto, M.; Fukasawa, M.; Orii, S.; Shimamori, K.; Maeda, T.; Suzuki, A.; Matsuda, M.; Kobayashi, T.; Nagahama, Y.; Shibata, N. Cloning and expression of medaka cholesterol side chain cleavage cytochrome P450 during gonadal development (2010), Dev. Growth Differ., 52, 385-395.
[Evans 2010] Evans, A.; Nunez, B. Regulation of mRNAs encoding the steroidogenic acute regulatory protein and cholesterol side-chain cleavage enzyme in the elasmobranch interrenal gland (2010), Gen. Comp. Endocrinol., 168, 121-132.
[Warita 2010] Warita, K.; Mitsuhashi, T.; Sugawara, T.; Tabuchi, Y.; Tanida, T.; Wang, Z.; Matsumoto, Y.; Yokoyama, T.; Kitagawa, H.; Miki, T.; Takeuchi, Y.; Hoshi, N. Direct effects of diethylstilbestrol on the gene expression of the cholesterol side-chain cleavage enzyme (P450scc) in testicular Leydig cells (2010), Life Sci., 87, 281-285.
[Slominski 2010] Slominski, A.T.; Janjetovic, Z.; Fuller, B.E.; Zmijewski, M.A.; Tuckey, R.C.; Nguyen, M.N.; Sweatman, T.; Li, W.; Zjawiony, J.; Miller, D.; Chen, T.C.; Lozanski, G.; Holick, M.F. Products of vitamin D3 or 7-dehydrocholesterol metabolism by cytochrome P450scc show anti-leukemia effects, having low or absent calcemic activity (2010), PLoS ONE, 5, e9907.
[Schiffler 2011] Schiffler, B.; Zoellner, A.; Bernhardt, R. Kinetic and optical biosensor study of adrenodoxin mutant AdxS112W displaying an enhanced interaction towards the cholesterol side chain cleavage enzyme (CYP11A1) (2011), Eur. Biophys. J., 40, 1275-1282.
[Pagotto 2011] Pagotto, M.; Roldan, M.; Pagotto, R.; Lugano, M.; Pisani, G.; Rogic, G.; Molinas, S.; Trumper, L.; Pignataro, O.; Monasterolo, L. Localization and functional activity of cytochrome P450 side chain cleavage enzyme (CYP11A1) in the adult rat kidney (2011), Mol. Cell. Endocrinol., 332, 253-260.
[Wang 2017] Wang, J.; Sun, J.; Qi, F.; Song, Q.; Niu, S.; Hui, C.; Xu, T.; He, F. Effect of heshouwuyin on protein expression of steroidogenic acute regulatory protein and cytochrome P450 cholesterol side chain cleavage enzyme in Leydig cells of rats (2017), Acta Anatomica Sinica, 48, 30-36 .
[Davydov 2015] Davydov, R.; Strushkevich, N.; Smil, D.; Yantsevich, A.; Gilep, A.; Usanov, S.; Hoffman, B.M. Evidence that compound I is the active species in both the hydroxylase and lyase steps by which P450scc converts cholesterol to pregnenolone EPR/ENDOR/cryoreduction/annealing Studies (2015), Biochemistry, 54, 7089-7097 .
[Cook 2014] Cook, J.B.; Werner, D.F.; Maldonado-Devincci, A.M.; Leonard, M.N.; Fisher, K.R.; OBuckley, T.K.; Porcu, P.; McCown, T.J.; Besheer, J.; Hodge, C.W.; Morrow, A.L. Overexpression of the steroidogenic enzyme cytochrome P450 side chain cleavage in the ventral tegmental area increases 3alpha,5alpha-THP and reduces long-term operant ethanol self-administration (2014), J. Neurosci., 34, 5824-5834 .
[Zhang 2014] Zhang, X.; Liu, Y.; Wang, Y. The influence of the adjacent hydrogen bond on the hydroxylation processes mediated by cytochrome P450 side-chain cleavage enzyme (2014), Theoret. Chem. Accounts, 133, 1-8 .